One subsystem of Curated model of A. baumannii AYE (BioModels MODEL2406250007), a genome-scale metabolic model of Acinetobacter baumannii AYE: 1 reaction and 1 gene.

1. Taurine dioxygenase, EC 1.14.11.17
   2-Oxoglutarate + O2 + Taurine C2H7NO3S -> Aminoacetaldehyde + CO2 + H+ + Sulfite + Succinate  (cytosol)
   Genes: ABAYE_RS11215

Subsystem: Taurine and hypotaurine metabolism